Relations of Homo sapiens TSPAN7 in Comparative Toxicogenomics Database, through Pathway Commons
Gene-to-gene relations here were derived automatically, often by joining two papers through a shared chemical. They need not mean that one gene acts on the other.

TSPAN7 has its expression controlled by NOG [PMID 27188386]; TGFB1 [PMID 30165855].
TSPAN7 is affected by 17beta-estradiol [PMID 30165855]; 2,3,7,8-tetrachlorodibenzodioxine [PMID 20106945, 21632981, 32109520]; 2,3-dimethoxynaphthalene-1,4-dione [PMID 17547211]; 2-methylcholine [PMID 21179406]; 2-palmitoylglycerol [PMID 37199045]; 5-aza-2'-deoxycytidine [PMID 23300844]; Aflatoxin B2 alpha [PMID 30157460]; Copper [PMID 20971185]; Mercury [PMID 17547211]; N(alpha)-methyl-L-tryptophan [PMID 31054353]; aflatoxin B1 [PMID 27153756]; all-trans-retinoic acid [PMID 31600526]; antimony(0) [PMID 17547211]; atrazine [PMID 22378314]; benzo[a]pyrene [PMID 27901495]; bis(2-ethylhexyl) phthalate [PMID 28412506, 31163220]; butanal [PMID 26079696]; cadmium atom [PMID 35301059]; cadmium sulfate [PMID 18654764]; cisplatin [PMID 23300844, 27392435]; cobalt dichloride [PMID 18654764]; copper(II) sulfate [PMID 19549813]; cyclosporin A [PMID 20106945, 25562108]; dipotassium bis[mu-tartrato(4-)]diantimonate(2-) trihydrate [PMID 17547211]; dorsomorphin [PMID 27188386].
TSPAN7 is affected by folic acid [PMID 21867686]; hydrogen peroxide [PMID 21179406]; lead(0) [PMID 28903495]; lead(II) chloride [PMID 18654764]; methylarsonous acid [PMID 18448484, 20886546]; nickel sulfate [PMID 16780908]; silicon dioxide [PMID 25895662]; sodium arsenite [PMID 18448484, 28589171, 29301061, 29361514]; temozolomide [PMID 31758290]; triclosan [PMID 30510588]; valproic acid [PMID 23179753, 24935251, 25979313, 26272509, 27188386, 28001369 and 1 more]; zoledronic acid [PMID 24714768].